Cadmium Chloride
Lithognathus mormyrus, Comparative Toxicogenomics Database, MeSH D019256

Cadmium Chloride results in decreased expression of mRNA:
- C3, CEL, COX3, CPA6, CYP2K5, CYTB, KNG1 (PMID 18213484)

Cadmium Chloride results in increased expression of mRNA:
- C1R, CP, MT, SERPIND1 (PMID 18213484)
